One subsystem of OptFlux repository model iAK692, a genome-scale metabolic model of an organism that the file does not name: 2 reactions.

1. Pyruvate transport via diffusion (extracellular to periplasm)
   pyruvate [cytosol] <=> pyruvate [extra_organism] Closed in the default model.

Boundary reactions, extra_organism, closed by default: pyruvate.

Subsystem: Pyruvate exchange